Reaction: NADH (MNXM10) + (2E)-geranial (MNXM1368412) = (1S,6R)-isopiperitenol (MNXM2038) + NAD(+) (MNXM8)
Not balanced or not checked.

The same reaction in each source database:
- ModelSEED: NAD + H+ + (-)-trans-Isopiperitenol = NADH + Geranial

Names: alcohol dehydrogenase [NAD(P)+]; ALCOHOL-DEHYDROGENASE-NADP+-RXN.c.metaexp.CPD-263_GERANIAL_NAD_NADH; alcohol dehydrogenase [NAD(P)]; alcohol:NAD(P)+ oxidoreductase; aldehyde reductase (NADPH/NADH); retinal reductase; alcohol dehydrogenase [NAD(P)(+)]
EC numbers: 1.1.1.71 (alcohol dehydrogenase [NAD(P)(+)])
Source identifiers: ModelSEED rxn36047
MetaNetX MNXR181382
